benzodrocortisone
Type: synthetic organic

Targets:
Glucocorticoid receptor [NR3C1] (agonist, non-selective; human)
Mineralocorticoid receptor [NR3C2] (agonist, non-selective; human)